Gimap6 mouse PMID:29718959
Organism: Mus musculus
Type: Gene Ontology causal activity model

Activities in causal order:
1. activity of Gimap6 [PMID 29718959]
   is causally upstream of or within autophagy [PMID 29718959]
2. activity of Gimap6 [PMID 29718959]
   is causally upstream of or within step 3 (maintenance of cell number) [PMID 29718959]
3. maintenance of cell number
   occurs in: T cell [PMID 29718959]
4. activity of Gimap6 [PMID 29718959]
   is causally upstream of or within step 5 (maintenance of cell number) [PMID 29718959]
5. maintenance of cell number
   occurs in: B cell [PMID 29718959]
6. activity of Gimap6 [PMID 29718959]
   is causally upstream of or within step 7 (gene expression) [PMID 29718959]
7. gene expression
   occurs in: splenocyte [PMID 29718959]
8. activity of Gimap6 [PMID 29718959]
   is causally upstream of or within step 9 (protein phosphorylation) [PMID 29718959]
9. protein phosphorylation
   occurs in: splenocyte [PMID 29718959]
10. activity of Gimap6 [PMID 29718959]
   is causally upstream of or within mitochondrion organization [PMID 29718959]
11. activity of Gimap6 [PMID 29718959]
   is causally upstream of or within autophagosome organization [PMID 29718959]
12. activity of Gimap6 [PMID 29718959]
   is causally upstream of or within response to xenobiotic stimulus [PMID 29718959]

Gene products: Gimap6